Target: NOTCH2
Organism: Homo sapiens
Identifier: Q04721
Protein name: Neurogenic locus notch homolog protein 2

Regulation collected from pathway and interaction resources:
GSK3B (Glycogen synthase kinase-3 beta) inhibits (majority of sources) or activates NOTCH2 [ACSN, CancerCellMap, HPRD, HPRD-phos, NetPath, NetworKIN, PhosphoPoint, PhosphoSite, SIGNOR, SPIKE, Wang, iPTMnet, phosphoELM; PMID 11967263, 14663202, 15020233, 15465828, 16944320, 21828089, 8524413, 9832503, 12794074, 15302935, 18669648, 20068231, 17570479]
JAG1 (Protein jagged-1) activates (majority of sources) or inhibits NOTCH2 [ACSN, CellCall, CellChatDB, CellPhoneDB, CellTalkDB, Cui2007, DLRP, Fantom5, HINT, HPMR, HPRD, ICELLNET, KEGG-MEDICUS, NetPath, Ramilowski2015, SIGNOR, SPIKE, STRING, SignaLink3, UniProt, Wang, connectomeDB2020, iTALK; PMID 22330899, 22363130, 10551863, 10958687, 22353464, 16921404, 11, 18660822, 18988627, 21071413, 23331499]
JAG2 (Protein jagged-2) activates (majority of sources) or inhibits NOTCH2 [CellCall, CellChatDB, CellPhoneDB, CellTalkDB, Cui2007, DLRP, Fantom5, HPRD, ICELLNET, KEGG-MEDICUS, NetPath, Ramilowski2015, SIGNOR, SPIKE, STRING, SignaLink3, UniProt, Wang, connectomeDB2020, iTALK; PMID 10958687, 22353464, 16921404, 16713569, 18988627, 21071413, 23331499]
ADAM10 (Disintegrin and metalloproteinase domain-containing protein 10) activates NOTCH2 [ACSN, CellTalkDB, SignaLink3, Wang; PMID 19601831, 19704010, 19726682, 24842903, 10423016, 23331499]
DLL4 (Delta-like protein 4) activates NOTCH2 [CellCall, CellChatDB, CellPhoneDB, CellTalkDB, DLRP, ICELLNET, KEGG-MEDICUS, LRdb, Ramilowski2015, STRING, Wang, connectomeDB2020, iTALK; PMID 30181175, 22353464, 22842086, 30289388, 15137944, 19494260]
DLL1 (Delta-like protein 1) activates NOTCH2 [BioGRID, CellCall, CellChatDB, CellPhoneDB, CellTalkDB, Cui2007, DLRP, Fantom5, HPRD, ICELLNET, KEGG-MEDICUS, NetPath, Ramilowski2015, SIGNOR, SPIKE, STRING, UniProt, Wang, connectomeDB2020, iTALK; PMID 10958687, 9244302, 22353464, 21685328, 23111325]
DLL3 (Delta-like protein 3) activates NOTCH2 [CellCall, CellChatDB, CellPhoneDB, CellTalkDB, DLRP, ICELLNET, KEGG-MEDICUS, LRdb, SignaLink3, Wang, connectomeDB2020, iTALK; PMID 22353464, 29910816, 16921404, 11823422, 23331499]
ADAM17 (Disintegrin and metalloproteinase domain-containing protein 17) activates NOTCH2 [ACSN, KEGG-MEDICUS, Wang; PMID 19601831, 19704010, 19726682]
CNTN1 (Contactin-1) acts on NOTCH2 [CellChatDB, CellPhoneDB, Cui2007, HPRD, ICELLNET, NetPath, SPIKE, Wang, connectomeDB2020; PMID 14567914, 33957164]
LTC4S (Leukotriene C4 synthase) activates NOTCH2 [SignaLink3; PMID 11101851, 23331499]
MAML2 (Mastermind-like protein 2) activates NOTCH2 [Cui2007, HPRD, NetPath, SPIKE, SignaLink3, Wang; PMID 12370315, 23331499]
MAML3 (Mastermind-like protein 3) activates NOTCH2 [CancerCellMap, Cui2007, HPRD, NetPath, SIGNOR, SPIKE, SignaLink3, Wang; PMID 12370315, 23331499]
MDK (Midkine) activates NOTCH2 [ICELLNET, SIGNOR, SignaLink3, connectomeDB2020; PMID 18469519, 23331499]
APH1A+NCSTN+PSEN1+PSENEN complex activates NOTCH2 [SIGNOR; PMID 25610395]
APP (Amyloid-beta precursor protein) acts on NOTCH2 [CellTalkDB; PMID 16118793]
DLK1 (Protein delta homolog 1) acts on NOTCH2 [CellChatDB, CellPhoneDB, CellTalkDB, DLRP, ICELLNET, LRdb, connectomeDB2020, iTALK; PMID 22353464]
GXYLT1 (Glucoside xylosyltransferase 1) activates NOTCH2 [SIGNOR; PMID 22117070]
GXYLT2 (Glucoside xylosyltransferase 2) activates NOTCH2 [SIGNOR; PMID 22117070]
LFNG (Beta-1,3-N-acetylglucosaminyltransferase lunatic fringe) inhibits (majority of sources) or activates NOTCH2 [CellCall, Cui2007, HPRD, SIGNOR, SPIKE, Wang; PMID 11346656]
MAML1 (Mastermind-like protein 1) activates NOTCH2 [CancerCellMap, Cui2007, HPRD, NetPath, SIGNOR, SPIKE, Wang; PMID 11101851]
MFNG (Beta-1,3-N-acetylglucosaminyltransferase manic fringe) inhibits (majority of sources) or activates NOTCH2 [CancerCellMap, CellCall, CellTalkDB, Cui2007, Fantom5, HPRD, KEGG-MEDICUS, Ramilowski2015, SIGNOR, SPIKE, Wang, connectomeDB2020, iTALK; PMID 11346656]
POGLUT1 (Protein O-glucosyltransferase 1) activates NOTCH2 [SIGNOR; PMID 22872643]
PSEN1 (Presenilin-1) activates NOTCH2 [CellTalkDB, Cellinker, Fantom5, HPRD, NetPath, Ramilowski2015, SPIKE, Wang, connectomeDB2020, iTALK; PMID 11518718]
PSEN2 (Presenilin-2) activates NOTCH2 [Cui2007, HPRD, NetPath, SPIKE, Wang; PMID 11518718]
Signalling regulators without a cited paper, each activates NOTCH2: APH1A, APH1B, FURIN, NCSTN, PSENEN, RFNG [Wang]; KAT5, USP6NL [Cui2007, Wang]; NFX1+PSEN1 [KEGG-MEDICUS]
Signalling regulators without a cited paper, each inhibits NOTCH2: DVL1, DVL2, DVL3, NUMB, NUMBL [Wang]
AR (Androgen receptor) regulates transcription of NOTCH2 [HTRIdb; PMID 20610535]
CHD3+CHD4+GATAD2A+GATAD2B+HDAC1+HDAC2+MBD2+MTA1+MTA2+MTA3+RBBP4+RBBP7 complex represses transcription of NOTCH2 [SIGNOR; PMID 31659254]
CHD3+CHD4+GATAD2A+GATAD2B+HDAC1+HDAC2+MBD3+MTA1+MTA2+MTA3+RBBP4+RBBP7 complex represses transcription of NOTCH2 [SIGNOR; PMID 31659254]
E2F4 (Transcription factor E2F4) regulates transcription of NOTCH2 [HTRIdb; PMID 17531812]
ESR1 (Estrogen receptor) induces transcription of NOTCH2 [DoRothEA-A, HTRI, HTRIdb, PAZAR, DoRothEA confidence A; PMID 19376833]
ESR2 (Estrogen receptor beta) induces transcription of NOTCH2 [HTRI, HTRIdb, DoRothEA confidence D; PMID 19376833]
FOXP3 (Forkhead box protein P3) regulates transcription of NOTCH2 [HTRIdb; PMID 20554955]
Transcription factors without a cited paper, each induces transcription of NOTCH2: PGR [KEGG, KEGG-MEDICUS]
hsa-miR-146;hsa-miR-146a targets the mRNA of NOTCH2 [miRTarBase; PMID 26165719, 27832663, 28278511]
hsa-miR-107 targets the mRNA of NOTCH2 [miRTarBase; PMID 23220650, 23299462]
hsa-miR-34a targets the mRNA of NOTCH2 [miRTarBase, miRecords; PMID 19773441, 22363487]
hsa-miR-1257 targets the mRNA of NOTCH2 [miRTarBase; PMID 32566582]
hsa-miR-16 targets the mRNA of NOTCH2 [miRTarBase; PMID 33411678]
hsa-miR-205-3p targets the mRNA of NOTCH2 [miRTarBase; PMID 33536058]
hsa-miR-23b-3p targets the mRNA of NOTCH2 [miRTarBase; PMID 26041881]
hsa-miR-29b targets the mRNA of NOTCH2 [miRTarBase; PMID 32077168]
hsa-miR-29b-2* targets the mRNA of NOTCH2 [miRTarBase; PMID 34180127]
hsa-miR-326 targets the mRNA of NOTCH2 [miRTarBase; PMID 19955368]
hsa-miR-34c-3p targets the mRNA of NOTCH2 [miRTarBase; PMID 34180127]
hsa-miR-449 targets the mRNA of NOTCH2 [miRTarBase; PMID 32402942]
hsa-miR-519e-5p targets the mRNA of NOTCH2 [miRTarBase; PMID 32844486]
hsa-miR-608 targets the mRNA of NOTCH2 [miRTarBase; PMID 32494206]
Small molecules without a cited paper, each acts on NOTCH2: 121513889 [CancerDrugsDB]
Phosphorylation at Thr2068 by GSK3B [HPRD, KEA, SIGNOR; PMID 12794074]
Phosphorylation at Ser2070 by GSK3B [HPRD, KEA, PhosphoSite, SIGNOR, phosphoELM; PMID 15302935, 18669648, 20068231, 12794074]
Phosphorylation at Thr2074 by GSK3B [HPRD, KEA, PhosphoSite, SIGNOR, phosphoELM; PMID 12794074, 18669648]
Phosphorylation at Ser2093 by GSK3B [HPRD, KEA, PhosphoSite, SIGNOR; PMID 12794074]
Binding partners, no direction known: MEF2C [SPIKE, Wang; PMID 10082551]; NOTCH2 [HINT, NetPath; PMID 17401372, 10958687, 11518718, 12370315, 12794074]; SMAD1 [HPRD, SPIKE; PMID 15231748]; TMEM37 [KEGG]

Intercellular roles and location: adhesion, cell adhesion, cell surface, cell surface ligand, extracellular, intracellular, plasma membrane, plasma membrane transmembrane, receptor, transmembrane, transmembrane predicted
NetPath pathways: Notch
SignaLink pathways: Notch